Caption: The major lignan biosynthetic pathway in plants. Coniferyl alcohol is dimerized by DIR into pinoresinol, which is then converted into lariciresinol and secoisolariciresinol in a step-wise manner catalyzed by PLR. Secoisolariciresinol is converted into matairesinol by SIRD, which is eventually converted into pharmacologically active compounds such as hinokinin and podophyllotoxin.
Paper: Identification and investigation of a novel NADP+-dependent secoisolariciresinol dehydrogenase from Isatis indigotica . Xiaoyi Shi, et al. Front Plant Sci. 2022;13:1035121. PMC9666873, F1
Pathway figure: Identification and investigation of a novel NADP+-dependent secoisolariciresinol dehydrogenase from Isatis indigotica
